Curated chemical-gene interactions, Comparative Toxicogenomics Database (part 1 of 2)
Organism: Rattus norvegicus

The compound results in decreased expression of mRNA:
- Cyp51, Ebp, Fdps, Hmgcr, Hmgcs1, Hsd3b3, Insig1, Ldlr, Mvd, Nsdhl, Tm7sf2 (PMID 33983380)
- Acox1, Cyp11b1, Cyp11b2, Cyp17a1, Dhcr7, HSD3B, Inhba, Insl3, Nr0b1, Scarb1 (PMID 22112501)
- Hsd17b3, Hsd3b1, Lhcgr (PMID 25445723)
- Cyp11a1, Star (PMID 21633115)
- Pgr (PMID 16183386)

The compound results in increased expression of mRNA:
- Grn, Nolc1 (PMID 16493179)

The compound results in decreased expression of protein:
- Hsd3b1, Insl3 (PMID 25445723)

The compound binds to protein:
- Ar (PMID 14565775)

Interactions in context:
- [diethyl phthalate co-treated with Diethylhexyl Phthalate co-treated with Dibutyl Phthalate co-treated with the compound co-treated with diisobutyl phthalate co-treated with butylbenzyl phthalate] results in decreased expression of A4GALT mRNA (PMID 31199487)
- [diethyl phthalate co-treated with Diethylhexyl Phthalate co-treated with Dibutyl Phthalate co-treated with the compound co-treated with diisobutyl phthalate co-treated with butylbenzyl phthalate] results in decreased expression of ABCG2 mRNA (PMID 31199487)
- [diethyl phthalate co-treated with Diethylhexyl Phthalate co-treated with Dibutyl Phthalate co-treated with the compound co-treated with diisobutyl phthalate co-treated with butylbenzyl phthalate] results in decreased expression of AK5 mRNA (PMID 31199487)
- [diethyl phthalate co-treated with Diethylhexyl Phthalate co-treated with Dibutyl Phthalate co-treated with the compound co-treated with diisobutyl phthalate co-treated with butylbenzyl phthalate] results in decreased expression of ALDOC mRNA (PMID 31199487, 37690569)
- [diethyl phthalate co-treated with Diethylhexyl Phthalate co-treated with Dibutyl Phthalate co-treated with the compound co-treated with diisobutyl phthalate co-treated with butylbenzyl phthalate] results in increased expression of ALDOC protein (PMID 37690569)
- [diethyl phthalate co-treated with Diethylhexyl Phthalate co-treated with Dibutyl Phthalate co-treated with the compound co-treated with diisobutyl phthalate co-treated with butylbenzyl phthalate] results in decreased expression of ARNT2 mRNA (PMID 31199487)
- [diethyl phthalate co-treated with Diethylhexyl Phthalate co-treated with Dibutyl Phthalate co-treated with the compound co-treated with diisobutyl phthalate co-treated with butylbenzyl phthalate] results in decreased expression of ASTN1 mRNA (PMID 31199487)
- [diethyl phthalate co-treated with Diethylhexyl Phthalate co-treated with Dibutyl Phthalate co-treated with the compound co-treated with diisobutyl phthalate co-treated with butylbenzyl phthalate] results in decreased expression of ASTN2 mRNA (PMID 31199487)
- [diethyl phthalate co-treated with Diethylhexyl Phthalate co-treated with Dibutyl Phthalate co-treated with the compound co-treated with diisobutyl phthalate co-treated with butylbenzyl phthalate] results in decreased expression of ATP1A3 mRNA (PMID 31199487)
- [diethyl phthalate co-treated with Diethylhexyl Phthalate co-treated with Dibutyl Phthalate co-treated with the compound co-treated with diisobutyl phthalate co-treated with butylbenzyl phthalate] results in decreased expression of BCAT1 mRNA (PMID 31199487)
- [diethyl phthalate co-treated with Diethylhexyl Phthalate co-treated with Dibutyl Phthalate co-treated with the compound co-treated with diisobutyl phthalate co-treated with butylbenzyl phthalate] results in increased expression of BCL2 mRNA (PMID 35762964)
- [diethyl phthalate co-treated with Diethylhexyl Phthalate co-treated with Dibutyl Phthalate co-treated with the compound co-treated with diisobutyl phthalate co-treated with butylbenzyl phthalate] results in decreased expression of BEND6 mRNA (PMID 31199487)
- [diethyl phthalate co-treated with Diethylhexyl Phthalate co-treated with Dibutyl Phthalate co-treated with the compound co-treated with diisobutyl phthalate co-treated with butylbenzyl phthalate] results in decreased expression of BPGM mRNA (PMID 31199487)
- [diethyl phthalate co-treated with Diethylhexyl Phthalate co-treated with Dibutyl Phthalate co-treated with the compound co-treated with diisobutyl phthalate co-treated with butylbenzyl phthalate] results in decreased expression of CACNG7 mRNA (PMID 31199487)
- [diethyl phthalate co-treated with Diethylhexyl Phthalate co-treated with Dibutyl Phthalate co-treated with the compound co-treated with diisobutyl phthalate co-treated with butylbenzyl phthalate] results in decreased expression of CADM3 mRNA (PMID 31199487)
- [diethyl phthalate co-treated with Diethylhexyl Phthalate co-treated with Dibutyl Phthalate co-treated with the compound co-treated with diisobutyl phthalate co-treated with butylbenzyl phthalate] results in decreased expression of CADPS mRNA (PMID 31199487)
- [diethyl phthalate co-treated with Diethylhexyl Phthalate co-treated with Dibutyl Phthalate co-treated with the compound co-treated with diisobutyl phthalate co-treated with butylbenzyl phthalate] results in decreased expression of CAMK4 mRNA (PMID 31199487)
- [Dietary Fats co-treated with diethyl phthalate co-treated with Diethylhexyl Phthalate co-treated with Dibutyl Phthalate co-treated with the compound co-treated with diisobutyl phthalate co-treated with butylbenzyl phthalate] results in decreased expression of CD36 mRNA (PMID 30599393)
- [diethyl phthalate co-treated with Diethylhexyl Phthalate co-treated with Dibutyl Phthalate co-treated with the compound co-treated with diisobutyl phthalate co-treated with butylbenzyl phthalate] affects the expression of CDK4 mRNA (PMID 35762964)
- [diethyl phthalate co-treated with Diethylhexyl Phthalate co-treated with Dibutyl Phthalate co-treated with the compound co-treated with diisobutyl phthalate co-treated with butylbenzyl phthalate] results in decreased expression of CDKN1A mRNA (PMID 35762964)
- [diethyl phthalate co-treated with Diethylhexyl Phthalate co-treated with Dibutyl Phthalate co-treated with the compound co-treated with diisobutyl phthalate co-treated with butylbenzyl phthalate] results in decreased expression of CELSR3 mRNA (PMID 31199487)
- [diethyl phthalate co-treated with Diethylhexyl Phthalate co-treated with Dibutyl Phthalate co-treated with the compound co-treated with diisobutyl phthalate co-treated with butylbenzyl phthalate] results in decreased expression of CHGA mRNA (PMID 31199487)
- [diethyl phthalate co-treated with Diethylhexyl Phthalate co-treated with Dibutyl Phthalate co-treated with the compound co-treated with diisobutyl phthalate co-treated with butylbenzyl phthalate] results in decreased expression of CHGB mRNA (PMID 31199487)
- [diethyl phthalate co-treated with Diethylhexyl Phthalate co-treated with Dibutyl Phthalate co-treated with the compound co-treated with diisobutyl phthalate co-treated with butylbenzyl phthalate] results in decreased expression of CITED1 mRNA (PMID 31199487)
- [diethyl phthalate co-treated with Diethylhexyl Phthalate co-treated with Dibutyl Phthalate co-treated with the compound co-treated with diisobutyl phthalate co-treated with butylbenzyl phthalate] results in decreased expression of CLSTN3 mRNA (PMID 31199487)
- [diethyl phthalate co-treated with Diethylhexyl Phthalate co-treated with Dibutyl Phthalate co-treated with the compound co-treated with diisobutyl phthalate co-treated with butylbenzyl phthalate] results in decreased expression of CNTNAP1 mRNA (PMID 31199487)
- [diethyl phthalate co-treated with Diethylhexyl Phthalate co-treated with Dibutyl Phthalate co-treated with the compound co-treated with diisobutyl phthalate co-treated with butylbenzyl phthalate] results in decreased expression of CRMP1 mRNA (PMID 31199487)
- [diisobutyl phthalate co-treated with Dibutyl Phthalate co-treated with butylbenzyl phthalate co-treated with Diethylhexyl Phthalate co-treated with the compound] results in decreased expression of CYP11A1 mRNA (PMID 37788136)
- [diisobutyl phthalate co-treated with Dibutyl Phthalate co-treated with butylbenzyl phthalate co-treated with Diethylhexyl Phthalate co-treated with the compound] results in decreased expression of CYP17A1 mRNA (PMID 37788136)
- [diisobutyl phthalate co-treated with Dibutyl Phthalate co-treated with butylbenzyl phthalate co-treated with Diethylhexyl Phthalate co-treated with the compound] results in increased expression of CYP26B1 mRNA (PMID 37788136)
- [diethyl phthalate co-treated with Diethylhexyl Phthalate co-treated with Dibutyl Phthalate co-treated with the compound co-treated with diisobutyl phthalate co-treated with butylbenzyl phthalate] results in decreased expression of DCLK3 mRNA (PMID 31199487)
- [diethyl phthalate co-treated with Diethylhexyl Phthalate co-treated with Dibutyl Phthalate co-treated with the compound co-treated with diisobutyl phthalate co-treated with butylbenzyl phthalate] results in decreased expression of DDC mRNA (PMID 31199487)
- [diethyl phthalate co-treated with Diethylhexyl Phthalate co-treated with Dibutyl Phthalate co-treated with the compound co-treated with diisobutyl phthalate co-treated with butylbenzyl phthalate] results in decreased expression of DOCK3 mRNA (PMID 31199487)
- [diethyl phthalate co-treated with Diethylhexyl Phthalate co-treated with Dibutyl Phthalate co-treated with the compound co-treated with diisobutyl phthalate co-treated with butylbenzyl phthalate] results in decreased expression of DPF1 mRNA (PMID 31199487)
- [diethyl phthalate co-treated with Diethylhexyl Phthalate co-treated with Dibutyl Phthalate co-treated with the compound co-treated with diisobutyl phthalate co-treated with butylbenzyl phthalate] results in decreased expression of DYNC1I1 mRNA (PMID 31199487)
- [diethyl phthalate co-treated with Diethylhexyl Phthalate co-treated with Dibutyl Phthalate co-treated with the compound co-treated with diisobutyl phthalate co-treated with butylbenzyl phthalate] results in decreased expression of ECE2 mRNA (PMID 31199487)
- [diethyl phthalate co-treated with Diethylhexyl Phthalate co-treated with Dibutyl Phthalate co-treated with the compound co-treated with diisobutyl phthalate co-treated with butylbenzyl phthalate] results in decreased expression of EDN1 mRNA (PMID 31199487)
- [diethyl phthalate co-treated with Diethylhexyl Phthalate co-treated with Dibutyl Phthalate co-treated with the compound co-treated with diisobutyl phthalate co-treated with butylbenzyl phthalate] results in decreased expression of ELMOD1 mRNA (PMID 31199487)
- [diethyl phthalate co-treated with Diethylhexyl Phthalate co-treated with Dibutyl Phthalate co-treated with the compound co-treated with diisobutyl phthalate co-treated with butylbenzyl phthalate] results in decreased expression of EMX2 mRNA (PMID 31199487)
- [diethyl phthalate co-treated with Diethylhexyl Phthalate co-treated with Dibutyl Phthalate co-treated with the compound co-treated with diisobutyl phthalate co-treated with butylbenzyl phthalate] results in decreased expression of EPDR1 mRNA (PMID 31199487)
- [diethyl phthalate co-treated with Diethylhexyl Phthalate co-treated with Dibutyl Phthalate co-treated with the compound co-treated with diisobutyl phthalate co-treated with butylbenzyl phthalate] results in decreased expression of ESPN mRNA (PMID 31199487)
- [diethyl phthalate co-treated with Diethylhexyl Phthalate co-treated with Dibutyl Phthalate co-treated with the compound co-treated with diisobutyl phthalate co-treated with butylbenzyl phthalate] results in decreased expression of FABP5 mRNA (PMID 31199487)
- [diethyl phthalate co-treated with Diethylhexyl Phthalate co-treated with Dibutyl Phthalate co-treated with the compound co-treated with diisobutyl phthalate co-treated with butylbenzyl phthalate] results in decreased expression of FAM163A mRNA (PMID 31199487)
- [diethyl phthalate co-treated with Diethylhexyl Phthalate co-treated with Dibutyl Phthalate co-treated with the compound co-treated with butylbenzyl phthalate] results in decreased expression of FASN mRNA (PMID 31240115)
- [diethyl phthalate co-treated with Diethylhexyl Phthalate co-treated with Dibutyl Phthalate co-treated with the compound co-treated with diisobutyl phthalate co-treated with butylbenzyl phthalate] results in decreased expression of FEZ1 mRNA (PMID 31199487)
- [diethyl phthalate co-treated with Diethylhexyl Phthalate co-treated with Dibutyl Phthalate co-treated with the compound co-treated with diisobutyl phthalate co-treated with butylbenzyl phthalate] results in decreased expression of FKBP1B mRNA (PMID 31199487)
- [diethyl phthalate co-treated with Diethylhexyl Phthalate co-treated with Dibutyl Phthalate co-treated with the compound co-treated with diisobutyl phthalate co-treated with butylbenzyl phthalate] results in decreased expression of FXYD7 mRNA (PMID 31199487)
- Dietary Fats inhibits the reaction [[diethyl phthalate co-treated with Diethylhexyl Phthalate co-treated with Dibutyl Phthalate co-treated with the compound co-treated with diisobutyl phthalate co-treated with butylbenzyl phthalate] results in increased expression of FZD1 mRNA] (PMID 30599393)
- [diethyl phthalate co-treated with Diethylhexyl Phthalate co-treated with Dibutyl Phthalate co-treated with the compound co-treated with diisobutyl phthalate co-treated with butylbenzyl phthalate] results in increased expression of FZD1 mRNA (PMID 30599393)
- [diethyl phthalate co-treated with Diethylhexyl Phthalate co-treated with Dibutyl Phthalate co-treated with the compound co-treated with diisobutyl phthalate co-treated with butylbenzyl phthalate] results in decreased expression of GFRA3 mRNA (PMID 31199487)
- [diethyl phthalate co-treated with Diethylhexyl Phthalate co-treated with Dibutyl Phthalate co-treated with the compound co-treated with diisobutyl phthalate co-treated with butylbenzyl phthalate] results in decreased expression of GFRA4 mRNA (PMID 31199487)
- [diethyl phthalate co-treated with Diethylhexyl Phthalate co-treated with Dibutyl Phthalate co-treated with the compound co-treated with diisobutyl phthalate co-treated with butylbenzyl phthalate] results in decreased expression of GGTA1 mRNA (PMID 31199487)
- [diethyl phthalate co-treated with Diethylhexyl Phthalate co-treated with Dibutyl Phthalate co-treated with the compound co-treated with diisobutyl phthalate co-treated with butylbenzyl phthalate] results in decreased expression of GNG2 mRNA (PMID 31199487)
- [diethyl phthalate co-treated with Diethylhexyl Phthalate co-treated with Dibutyl Phthalate co-treated with the compound co-treated with butylbenzyl phthalate] results in decreased expression of GPAM mRNA (PMID 31240115)
- [diethyl phthalate co-treated with Diethylhexyl Phthalate co-treated with Dibutyl Phthalate co-treated with the compound co-treated with diisobutyl phthalate co-treated with butylbenzyl phthalate] results in decreased expression of GSTA3 mRNA (PMID 31199487)
- [diethyl phthalate co-treated with Diethylhexyl Phthalate co-treated with Dibutyl Phthalate co-treated with the compound co-treated with diisobutyl phthalate co-treated with butylbenzyl phthalate] results in decreased expression of HOXB8 mRNA (PMID 31199487)
- [diethyl phthalate co-treated with Diethylhexyl Phthalate co-treated with Dibutyl Phthalate co-treated with the compound co-treated with diisobutyl phthalate co-treated with butylbenzyl phthalate] results in decreased expression of HOXD3 mRNA (PMID 31199487)
- [diethyl phthalate co-treated with Diethylhexyl Phthalate co-treated with Dibutyl Phthalate co-treated with the compound co-treated with diisobutyl phthalate co-treated with butylbenzyl phthalate] results in increased expression of HSD3B1 mRNA (PMID 35762964)
- [diethyl phthalate co-treated with Diethylhexyl Phthalate co-treated with Dibutyl Phthalate co-treated with the compound co-treated with diisobutyl phthalate co-treated with butylbenzyl phthalate] results in decreased expression of HSPA12A mRNA (PMID 31199487)
- [diethyl phthalate co-treated with Diethylhexyl Phthalate co-treated with Dibutyl Phthalate co-treated with the compound co-treated with diisobutyl phthalate co-treated with butylbenzyl phthalate] results in decreased expression of IDO2 mRNA (PMID 31199487)
- [diethyl phthalate co-treated with Diethylhexyl Phthalate co-treated with Dibutyl Phthalate co-treated with the compound co-treated with butylbenzyl phthalate] results in increased expression of INSIG1 mRNA (PMID 31240115)
- [diisobutyl phthalate co-treated with Dibutyl Phthalate co-treated with butylbenzyl phthalate co-treated with Diethylhexyl Phthalate co-treated with the compound] results in decreased expression of INSL3 mRNA (PMID 37788136)
- [diethyl phthalate co-treated with Diethylhexyl Phthalate co-treated with Dibutyl Phthalate co-treated with the compound co-treated with diisobutyl phthalate co-treated with butylbenzyl phthalate] affects the expression of KIF5A protein (PMID 37690569)
- [diethyl phthalate co-treated with Diethylhexyl Phthalate co-treated with Dibutyl Phthalate co-treated with the compound co-treated with diisobutyl phthalate co-treated with butylbenzyl phthalate] results in decreased expression of KIF5A mRNA (PMID 37690569)
- [diethyl phthalate co-treated with Diethylhexyl Phthalate co-treated with Dibutyl Phthalate co-treated with the compound co-treated with diisobutyl phthalate co-treated with butylbenzyl phthalate] results in decreased expression of KIF5C mRNA (PMID 31199487)
- [diethyl phthalate co-treated with Diethylhexyl Phthalate co-treated with Dibutyl Phthalate co-treated with the compound co-treated with diisobutyl phthalate co-treated with butylbenzyl phthalate] results in decreased expression of L1CAM mRNA (PMID 31199487, 37690569)
- [diethyl phthalate co-treated with Diethylhexyl Phthalate co-treated with Dibutyl Phthalate co-treated with the compound co-treated with diisobutyl phthalate co-treated with butylbenzyl phthalate] results in increased expression of L1CAM protein (PMID 37690569)
- [diethyl phthalate co-treated with Diethylhexyl Phthalate co-treated with Dibutyl Phthalate co-treated with the compound co-treated with diisobutyl phthalate co-treated with butylbenzyl phthalate] results in decreased expression of LCN2 mRNA (PMID 31199487)
- [diethyl phthalate co-treated with Diethylhexyl Phthalate co-treated with Dibutyl Phthalate co-treated with the compound co-treated with diisobutyl phthalate co-treated with butylbenzyl phthalate] results in decreased expression of LONRF2 mRNA (PMID 31199487)
- [diethyl phthalate co-treated with Diethylhexyl Phthalate co-treated with Dibutyl Phthalate co-treated with the compound co-treated with diisobutyl phthalate co-treated with butylbenzyl phthalate] results in decreased expression of LRRC4B mRNA (PMID 31199487)
- [diethyl phthalate co-treated with Diethylhexyl Phthalate co-treated with Dibutyl Phthalate co-treated with the compound co-treated with diisobutyl phthalate co-treated with butylbenzyl phthalate] results in decreased expression of LYNX1 mRNA (PMID 31199487)
- [diethyl phthalate co-treated with Diethylhexyl Phthalate co-treated with Dibutyl Phthalate co-treated with the compound co-treated with diisobutyl phthalate co-treated with butylbenzyl phthalate] results in decreased expression of MAP6 mRNA (PMID 31199487)
- [diethyl phthalate co-treated with Diethylhexyl Phthalate co-treated with Dibutyl Phthalate co-treated with the compound co-treated with diisobutyl phthalate co-treated with butylbenzyl phthalate] results in decreased expression of MAPT mRNA (PMID 31199487)
- [diethyl phthalate co-treated with Diethylhexyl Phthalate co-treated with Dibutyl Phthalate co-treated with the compound co-treated with diisobutyl phthalate co-treated with butylbenzyl phthalate] results in increased expression of MIR141 (PMID 31199487)
- [Diethylhexyl Phthalate co-treated with the compound co-treated with Dibutyl Phthalate] affects the expression of MIR15B (PMID 36226823)
- [diethyl phthalate co-treated with Diethylhexyl Phthalate co-treated with Dibutyl Phthalate co-treated with the compound co-treated with diisobutyl phthalate co-treated with butylbenzyl phthalate] results in increased expression of MIR184 (PMID 31199487)
- [diethyl phthalate co-treated with Diethylhexyl Phthalate co-treated with Dibutyl Phthalate co-treated with the compound co-treated with diisobutyl phthalate co-treated with butylbenzyl phthalate] results in increased expression of MIR184 mRNA (PMID 35762964)
- [Diethylhexyl Phthalate co-treated with the compound co-treated with Dibutyl Phthalate] affects the expression of MIR34A (PMID 36226823)
- [diethyl phthalate co-treated with Diethylhexyl Phthalate co-treated with Dibutyl Phthalate co-treated with the compound co-treated with diisobutyl phthalate co-treated with butylbenzyl phthalate] results in decreased expression of MLLT11 mRNA (PMID 31199487)
- [diethyl phthalate co-treated with Diethylhexyl Phthalate co-treated with Dibutyl Phthalate co-treated with the compound co-treated with diisobutyl phthalate co-treated with butylbenzyl phthalate] results in decreased expression of NCS1 mRNA (PMID 31199487)
- [diethyl phthalate co-treated with Diethylhexyl Phthalate co-treated with Dibutyl Phthalate co-treated with the compound co-treated with diisobutyl phthalate co-treated with butylbenzyl phthalate] results in decreased expression of NDRG4 mRNA (PMID 31199487)
- [diethyl phthalate co-treated with Diethylhexyl Phthalate co-treated with Dibutyl Phthalate co-treated with the compound co-treated with diisobutyl phthalate co-treated with butylbenzyl phthalate] results in decreased expression of NEFH mRNA (PMID 31199487)
- [diethyl phthalate co-treated with Diethylhexyl Phthalate co-treated with Dibutyl Phthalate co-treated with the compound co-treated with diisobutyl phthalate co-treated with butylbenzyl phthalate] results in decreased expression of NEFL mRNA (PMID 31199487)
- [diethyl phthalate co-treated with Diethylhexyl Phthalate co-treated with Dibutyl Phthalate co-treated with the compound co-treated with diisobutyl phthalate co-treated with butylbenzyl phthalate] results in decreased expression of NELL1 mRNA (PMID 31199487)
- [diethyl phthalate co-treated with Diethylhexyl Phthalate co-treated with Dibutyl Phthalate co-treated with the compound co-treated with diisobutyl phthalate co-treated with butylbenzyl phthalate] results in decreased expression of NGFR mRNA (PMID 31199487)
- [diethyl phthalate co-treated with Diethylhexyl Phthalate co-treated with Dibutyl Phthalate co-treated with the compound co-treated with butylbenzyl phthalate] results in decreased expression of NPC1 mRNA (PMID 31240115)
- [diethyl phthalate co-treated with Diethylhexyl Phthalate co-treated with Dibutyl Phthalate co-treated with the compound co-treated with diisobutyl phthalate co-treated with butylbenzyl phthalate] results in decreased expression of NRXN2 mRNA (PMID 31199487)

Compound: diisononyl phthalate (MeSH C012125)
